Candidate Homo sapiens genes, from OCR of the figure and alias matching: IKBKB, CHUK, NFKBIA, RELA, SYT1, GORASP1, WNK1, CD40, ARHGEF7, ASCC1, H3P40, RELB, FKBP4, GTF2H4, NFKB2, PMPCB, PSIP1, H3P42, MAP3K14, MAP4K4, CUX1, OAS3, PMEL, SART3, TPX2, SND1, ASCC2

Caption: Graphical representation of major NF-κB action pathways in cancer cells arising in the TME. The canonical pathway is triggered by numerous signals, e.g., proinflammatory cytokines, xenobiotics, or viral and bacterial infections. After activation of the corresponding receptors, the IKK complexes (α and β) are activated, then IKK-mediated IκBα-phosphorylation and subsequent degradation are initiated, leading to rapid and transient nuclear translocation of the prototypical NF-κB heterodimer p56/p50. The non-canonical NF-κB pathway is activated by various ligands such as RANKL, BAFF, and CD40L. In response to NIK, IKKα is phosphorylated, which then converts p100 to mature p52. The p52 then migrates to the nucleus via its dimerization with RelB to activate non-canonical NF-κB target genes. NF-κB regulates processes associated with all stages of carcinogenesis including modulation of cell plasticity, i.e., inflammation, cellular transformation, apoptosis, survival, proliferation, angiogenesis, invasion, metastasis, and drug chemoresistance. Abbreviations: P26S, 26S proteasome; IκBα, an inhibitor of kappa B α; EMT, epithelial-mesenchymal transition; NIK, NF-κB-inducing kinase; RANKL, receptor activator of NF-κB ligand; BAFF, B-cell activating factor; CD40L, CD40 ligand
Paper: Cell plasticity modulation by flavonoids in resistant breast carcinoma targeting the nuclear factor kappa B signaling. Peter Kubatka, et al. Cancer Metastasis Rev. 2024;43(1):87-113. PMC11016017, F2
Pathway figure: Cell plasticity modulation by flavonoids in resistant breast carcinoma targeting the nuclear factor kappa B signaling
